SBML model, repository biomodels-net/path2models: Circadian rhythm - mammal

Organism: Homo sapiens
Annotated as: KEGG hsa04710, GO:0007623

Model of “Circadian rhythm - mammal” in “Homo sapiens (human)”
Original Entry
KGML comment: “Creation date: Jul 22, 2010 17:25:55 +0900 (JST)”
KGML version was: 0.71

Compartments: Circadian rhythm - mammal (size 1)

Species
- CSNK1: symbol qual_CSNK1; KEGG hsa:1453; KEGG hsa:1454; GeneID 1453; GeneID 1454; OMIM:600864; OMIM:600863; Ensembl ENSG00000141551; Ensembl ENSG00000213923. Original Kegg Entry Description for “CSNK1D, HCKID”: casein kinase 1, delta (EC:2.7.11.1) Description for “CSNK1E, HCKIE, MGC10398”: casein kinase 1, epsilon (EC:2.7.11.1)
- BHLHE4: symbol qual_BHLHE4; KEGG hsa:79365; KEGG hsa:8553; GeneID 79365; GeneID 8553; OMIM:606200; OMIM:604256; Ensembl ENSG00000123095; Ensembl ENSG00000134107. Original Kegg Entry Description for “BHLHE41, BHLHB3, DEC2, SHARP1, hDEC2”: basic helix-loop-helix family, member e41 Description for “BHLHE40, BHLHB2, DEC1, FLJ99214, HLHB2, SHARP-2, STRA13, Stra14”: basic helix-loop-helix family, member e40
- CRY: symbol qual_CRY; KEGG hsa:1407; KEGG hsa:1408; GeneID 1407; GeneID 1408; OMIM:601933; OMIM:603732; Ensembl ENSG00000008405; Ensembl ENSG00000121671. Original Kegg Entry Description for “CRY1, PHLL1”: cryptochrome 1 (photolyase-like) Description for “CRY2, FLJ10332, HCRY2, KIAA0658, PHLL2”: cryptochrome 2 (photolyase-like)
- ARNTL: symbol qual_ARNTL; KEGG hsa:406; GeneID 406; OMIM:602550; Ensembl ENSG00000133794; UniProt O00327 BMAL1; UniProt A2I2N6 BMAL1; hgnc HGNC:701. Original Kegg Entry Description for “ARNTL, BMAL1, BMAL1c, JAP3, MGC47515, MOP3, PASD3, TIC, bHLHe5”: aryl hydrocarbon receptor nuclear translocator-like
- NPAS2: symbol qual_NPAS2; KEGG hsa:4862; KEGG hsa:9575; GeneID 4862; GeneID 9575; OMIM:603347; OMIM:601851; Ensembl ENSG00000170485; Ensembl ENSG00000134852. Original Kegg Entry Description for “NPAS2, FLJ23138, MGC71151, MOP4, PASD4, bHLHe9”: neuronal PAS domain protein 2 Description for “CLOCK, KAT13D, KIAA0334, bHLHe8”: clock homolog (mouse) (EC:2.3.1.48)
- NR1D1: symbol qual_NR1D1; KEGG hsa:9572; GeneID 9572; OMIM:602408; Ensembl ENSG00000126368; UniProt P20393 NR1D1; UniProt F1D8S3; hgnc HGNC:7962. Original Kegg Entry Description for “NR1D1, EAR1, THRA1, THRAL, ear-1, hRev”: nuclear receptor subfamily 1, group D, member 1
- PER: symbol qual_PER; KEGG hsa:5187; KEGG hsa:8863; KEGG hsa:8864; GeneID 5187; GeneID 8863; GeneID 8864; OMIM:602260; OMIM:603427. Original Kegg Entry Description for “PER1, MGC88021, PER, RIGUI, hPER”: period homolog 1 (Drosophila) Description for “PER3, GIG13”: period homolog 3 (Drosophila) Description for “PER2, FASPS, KIAA0347”: period homolog 2 (Drosophila)
- SKP1: symbol qual_SKP1; KEGG hsa:100506332; KEGG hsa:6500; KEGG hsa:8454; KEGG hsa:9978; GeneID 6500; GeneID 8454; GeneID 9978; OMIM:601434. Original Kegg Entry Description for “SKP1, EMC19, MGC34403, OCP-II, OCP2, SKP1A, TCEB1L, p19A”: S-phase kinase-associated protein 1 (EC:3.1.1.3) Description for “CUL1, MGC149834, MGC149835”: cullin 1 Description for “RBX1, BA554C12.1, FLJ60363, MGC13357, MGC1481, RNF75, ROC1”: ring-box 1, E3 ubiquitin protein ligase
- BTRC: symbol qual_BTRC; KEGG hsa:23291; KEGG hsa:8945; GeneID 23291; GeneID 8945; OMIM:605651; OMIM:603482; Ensembl ENSG00000072803; Ensembl ENSG00000166167. Original Kegg Entry Description for “FBXW11, BTRC2, BTRCP2, FBW1B, FBXW1B, Fbw11, Hos, KIAA0696”: F-box and WD repeat domain containing 11 Description for “BTRC, BETA-TRCP, FBW1A, FBXW1, FBXW1A, FWD1, MGC4643, bTrCP, bTrCP1, betaTrCP”: beta-transducin repeat containing
- FBXL3: symbol qual_FBXL3; KEGG hsa:26224; GeneID 26224; OMIM:605653; Ensembl ENSG00000005812; UniProt Q9UKT7 FBXL3; hgnc HGNC:13599. Original Kegg Entry Description for “FBXL3, FBL3, FBL3A, FBXL3A”: F-box and leucine-rich repeat protein 3
- cAMP: symbol qual_cAMP; KEGG C00575; CHEBI:17489. Original Kegg Entry cAMP All given names: 3',5'-Cyclic AMP Cyclic adenylic acid Cyclic AMP Adenosine 3',5'-phosphate Adenosine 3',5'-cyclic phosphate cAMP Formula: C10H12N5O6P
- Ca2+: symbol qual_Ca2; KEGG C00076; CHEBI:29108. Original Kegg Entry Calcium ion All given names: Calcium cation Ca2+ Calcium(2+) Calcium ion Formula: Ca
- ROR: symbol qual_ROR; KEGG hsa:6095; KEGG hsa:6096; KEGG hsa:6097; GeneID 6095; GeneID 6096; GeneID 6097; OMIM:600825; OMIM:601972. Original Kegg Entry Description for “RORA, DKFZp686M2414, MGC119326, MGC119329, NR1F1, ROR1, ROR2, ROR3, RZR-ALPHA, RZRA”: RAR-related orphan receptor A Description for “RORB, NR1F2, ROR-BETA, RZR-BETA, RZRB, bA133M9.1”: RAR-related orphan receptor B Description for “RORC, MGC129539, NR1F3, RORG, RZR-GAMMA, RZRG, TOR”: RAR-related orphan receptor C
- MAPK signaling pathway: symbol qual_MAPK_signaling_pathway; KEGG hsa04010. Original Kegg Entry MAPK signaling pathway - Homo sapiens (human)
- Ubiquitin mediated proteolysis: symbol qual_Ubiquitin_mediated_proteolysis; KEGG hsa04120; GO:0016567. Original Kegg Entry Ubiquitin mediated proteolysis - Homo sapiens (human)
- undefined: symbol qual_undefined; KEGG hsa:1453; KEGG hsa:1454; KEGG hsa:5187; KEGG hsa:8863; KEGG hsa:8864; KEGG hsa:1407; KEGG hsa:1408. Original Kegg Entry This species is a group, consisting of 3 components: CSNK1 PER CRY

Logical rules
- PER: 
   inputs: CSNK1 (regulates)
- undefined: 
   inputs: undefined (inhibits)
- BHLHE4: 
   inputs: undefined (activates)
- CRY: 
   inputs: undefined (activates)
- NR1D1: 
   inputs: undefined (activates)
- ARNTL: 
   inputs: NR1D1 (inhibits)
- PER: 
   inputs: undefined (activates)
- undefined: 
   inputs: undefined (regulates)
- CRY: 
   inputs: CRY (regulates)
- PER: 
   inputs: PER (regulates)
- CRY: 
   inputs: CRY (regulates)
- ROR: 
   inputs: undefined (activates)
- ARNTL: 
   inputs: ROR (activates)
- PER: 
   inputs: Ca2+ (regulates)
- PER: 
   inputs: cAMP (regulates)
- PER: 
   inputs: undefined (inhibits)
- CRY: 
   inputs: FBXL3 (inhibits)